MNXR126236: dimethylargininase

Reaction: methylamine (MNXM255) + L-citrulline (MNXM732471) = N(omega)-methyl-L-arginine (MNXM6339) + H2O (WATER)
Mass and charge balanced.
EC numbers: 3.5.3.18 (dimethylargininase); 3.5.3.6 (arginine deiminase)

The same reaction in each source database:
- Rhea 25173: N(omega)-methyl-L-arginine + H2O = L-citrulline + methylamine
- SABIO-RK 14599: H2O + N-Monomethyl-L-arginine = L-Citrulline + Methylamine
- SABIO-RK 7743: H2O + N(omega)-methyl-L-Arginine = L-Citrulline + Methylamine
